Target: VGLL4
Organism: Homo sapiens
Identifier: Q14135
Protein name: Transcription cofactor vestigial-like protein 4

Regulation collected from pathway and interaction resources:
CDK1 (Cyclin-dependent kinase 1) acts on VGLL4 [PhosphoSite; PMID 28739871]
HIF1A (Hypoxia-inducible factor 1-alpha) regulates transcription of VGLL4 [HTRIdb, JASPAR, PAZAR, ReMap, DoRothEA confidence B; PMID 19828020, 21447827]
FOXP3 (Forkhead box protein P3) regulates transcription of VGLL4 [HTRIdb; PMID 20554955]
GATA3 (Trans-acting T-cell-specific transcription factor GATA-3) induces transcription of VGLL4 [HTRI, HTRIdb, JASPAR, ReMap, DoRothEA confidence B; PMID 19559773]
hsa-miR-222-3p targets the mRNA of VGLL4 [miRTarBase; PMID 26045994]
Phosphorylation at Ser58 by CDK1 [PhosphoSite]
Phosphorylation at Ser155 by CDK1 [PhosphoSite]
Phosphorylation at Thr159 by CDK1 [PhosphoSite]
Phosphorylation at Ser280 by CDK1 [PhosphoSite]
Binding partners, no direction known: IRF2BP2 [HINT, Lit-BM-17; PMID 20702774, 33961781, 26186194]; MEF2C [HPRD, SPIKE; PMID 15140898, 16189514]; TEAD1 [HINT, HPRD, Lit-BM-17; PMID 15140898, 33961781, 26186194]; TEAD3 [HINT, IntAct; PMID 33961781, 32296183]; TEAD4 [HINT, IntAct; PMID 24525233, 33961781]

Intercellular roles and location: intracellular